EC 2.4.1.249: delphinidin 3',5'-O-glucosyltransferase (BRENDA)
Reaction: UDP-glucose + delphinidin 3-O-(6''-O-malonyl)-beta-D-glucoside = UDP + delphinidin 3-O-(6''-O-malonyl)-beta-D-glucoside-3'-O-beta-D-glucoside
Class: Transferases > Glycosyltransferases > Hexosyltransferases
Synonyms: UA3'5'GT, UA3'GT, UA5'GT, UDP-glucose:anthocyanin 3',5'-O-glucosyltransferase
KEGG pathways: Anthocyanin biosynthesis
MetaCyc pathways: ternatin C5 biosynthesis

Protein in Clitoria ternatea: An3'5'GT (A4F1Q6) (gene An3'5'GT; butterfly pea) [Kogawa 2007]; An3'5'GT (A4F1Q6) [Nodaa 2019, Noda 2018, Noda 2017]
Reaction and mechanism in Clitoria ternatea: UDP-glucose + delphinidin 3-O-(6''-O-malonyl)-beta-D-glucoside = UDP + delphinidin 3-O-(6''-O-malonyl)-beta-D-glucoside-3'-O-beta-D-glucoside (UDP-glucose:anthocyanin 3',5'-O-glucosyltransferase has both, UA3'GT and UA5'GT activities, highly regioselective to the 3' and 5' OH groups) [Kogawa 2007]; UDP-glucose + delphinidin 3-O-(6''-O-malonyl)-beta-D-glucoside-3'-O-beta-D-glucoside = UDP + delphinidin 3-O-(6''-O-malonyl)-beta-D-glucoside-3',5'-di-O-beta-D-glucoside (UDP-glucose:anthocyanin 3',5'-O-glucosyltransferase has both, UA3'GT and UA5'GT activities, highly regioselective to the 3' and 5' OH groups) [Kogawa 2007]
Natural substrates and products in Clitoria ternatea: UDP-D-glucose + delphinidin 3-O-(6''-O-malonyl)-beta-D-glucoside -> UDP + delphinidin 3-O-(6''-O-malonyl)-beta-D-glucoside-3'-O-beta-glucoside (3'-O-glucosyltransferase activity, first reaction of UA3'5'GT in the biosynthesis of ternatins, transferring two glucosyl groups in a stepwise manner) [Kogawa 2007]; UDP-D-glucose + delphinidin 3-O-(6''-O-malonyl)-beta-glucoside-3'-O-beta-D-glucoside -> UDP + delphinidin 3-O-(6''-O-malonyl)-beta-glucoside-3',5'-di-O-beta-D-glucoside (5'-O-glucosyltransferase activity, second reaction of UA3'5'GT in the biosynthesis of ternatins, transferring two glucosyl groups in a stepwise manner) [Kogawa 2007]; 2 UDP-glucose + delphinidin 3-O-(6''-O-malonyl)-beta-D-glucoside -> 2 UDP + delphinidin 3-O-(6''-O-malonyl)-beta-D-glucoside-3',5'-di-O-beta-D-glucoside (the enzyme is involved in the anthocyanin biosynthetic pathway) [Noda 2017]
Substrates and products in Clitoria ternatea: no activity detected with cyanidin 3-O-(6''-O-malonyl)-beta-D-glucoside-3'-O-beta-D-glucoside, pelargonidin 3-O-(6''-O-malonyl)-beta-D-glucoside, delphinidin 3,5-di-O-beta-D-glucoside. No activity with delphinidin 3-O-(6''-O-malonyl)-beta-glucoside-3'-O-beta-D-glucoside using UDP-D-galactose as sugar donor [Kogawa 2007]; UDP-D-glucose + cyanidin 3-O-(6-O-malonyl)-beta-D-glucoside -> UDP + cyanidin 3-O-(6-O-malonyl)-beta-D-glucoside 3'-O-beta-D-glucoside (product: 24.3% relative activity compared to delphinidin 3-O-(6''-O-malonyl)-beta-D-glucoside as substrate) [Kogawa 2007]; UDP-D-glucose + delphinidin 3,3'-di-O-beta-D-glucoside -> UDP + delphinidin 3,3',5'-tri-O-beta-D-glucoside (3.3% relative activity compared to delphinidin 3-O-(6''-O-malonyl)-beta-D-glucoside as substrate) [Kogawa 2007]; UDP-D-glucose + delphinidin 3-O-(6''-O-malonyl)-beta-D-glucoside -> UDP + delphinidin 3-O-(6''-O-malonyl)-beta-D-glucoside-3'-O-beta-glucoside (3'-O-glucosyltransferase activity, catalyzed by UA3'5'GT) [Kogawa 2007]; UDP-D-glucose + delphinidin 3-O-(6''-O-malonyl)-beta-glucoside-3'-O-beta-D-glucoside -> UDP + delphinidin 3-O-(6''-O-malonyl)-beta-glucoside-3',5'-di-O-beta-D-glucoside (5'-O-glucosyltransferase activity, catalyzed by UA3'5'GT) [Kogawa 2007]; UDP-D-glucose + delphinidin 3-O-beta-D-glucoside -> UDP + delphinidin 3,3'-di-O-beta-D-glucoside (3.9% relative activity compared to delphinidin 3-O-(6''-O-malonyl)-beta-D-glucoside as substrate) [Kogawa 2007]; UDP-D-glucose + petunidin 3-O-(6''-O-malonyl)-beta-D-glucoside -> UDP + petunidin 3-O-(6''-O-malonyl)-beta-D-glucoside 5'-O-beta-D-glucoside (product: 123% relative activity compared to delphinidin 3-O-(6''-O-malonyl)-beta-D-glucoside as substrate) [Kogawa 2007]; 2 UDP-glucose + delphinidin 3-O-(6''-O-malonyl)-beta-D-glucoside -> 2 UDP + delphinidin 3-O-(6''-O-malonyl)-beta-D-glucoside-3',5'-di-O-beta-D-glucoside [Noda 2017]
Metals and ions in Clitoria ternatea: CaCl2 (10 mM, 82% activity retains) [Kogawa 2007]; EDTA (10 mM, 75% activity retains) [Kogawa 2007]; FeCl2 (10 mM, 73% activity retains) [Kogawa 2007]; MgCl2 (10 mM, 88% activity retains) [Kogawa 2007]; completely inhibited by 10 mM CuCl2 [Kogawa 2007]; ZnCl2 (10 mM, 62% activity retains) [Kogawa 2007]
Inhibitors (-) in Clitoria ternatea: diethyldicarbonate (10 mM, 16% activity retains) [Kogawa 2007]; dithioerythritol (10 mM, 83% activity retains) [Kogawa 2007]; iodoacetate (10 mM, 84% activity retains) [Kogawa 2007]; N-ethylmaleimide (10 mM, 16% activity retains) [Kogawa 2007]; p-chloromercuribenzoic acid (10 mM, completely inhibited) [Kogawa 2007]
KM in Clitoria ternatea: 0.0389 mM for delphinidin 3-O-(6''-O-malonyl)-beta-D-glucoside [Kogawa 2007]; 0.138 mM for delphinidin 3-O-(6''-O-malonyl)-beta-D-glucoside-3'-O-beta-glucoside [Kogawa 2007]; 1.49 mM for UDP-D-glucose (apparent, delphinidin 3-O-(6''-O-malonyl)-beta-D-glucoside as saturated substrate) [Kogawa 2007]; 6.18 mM for UDP-D-glucose (apparent, delphinidin 3-O-(6''-O-malonyl)-beta-D-glucoside-3'-O-beta-glucoside as saturated substrate) [Kogawa 2007]
kcat in Clitoria ternatea: 4.4 s-1 for delphinidin 3-O-(6''-O-malonyl)-beta-D-glucoside (UDP-glucose as sugar donor) [Kogawa 2007]; 4.9 s-1 for UDP-D-glucose (delphinidin 3-O-(6''-O-malonyl)-beta-D-glucoside-3'-O-beta-glucoside as substrate) [Kogawa 2007]; 5.1 s-1 for UDP-D-glucose (delphinidin 3-O-(6''-O-malonyl)-beta-D-glucoside as substrate) [Kogawa 2007]; 5.4 s-1 for delphinidin 3-O-(6''-O-malonyl)-beta-D-glucoside-3'-O-beta-glucoside (UDP-glucose as sugar donor) [Kogawa 2007]
Specific activity in Clitoria ternatea: 0.000276 µmol/min/mg (UA5'GT activity, substrate: delphinidin 3,3'-di-O-beta-D-glucoside) [Kogawa 2007]; 0.000324 µmol/min/mg (UA3'GT activity, substrate: delphinidin 3-O-beta-D-glucoside) [Kogawa 2007]; 0.002 µmol/min/mg (UA3'GT activity, substrate: cyanidin 3-O-(6''-O-malonyl)-beta-D-glucoside) [Kogawa 2007]; 0.01 µmol/min/mg (UA5'GT activity, substrate: petunidin 3-O-(6''-O-malonyl)-beta-D-glucoside) [Kogawa 2007]; 0.98 µmol/min/mg (UA3'GT activity, substrate: delphinidin 3-O-(6''-O-malonyl)-beta-D-glucoside) [Kogawa 2007]; 2.29 µmol/min/mg (UA5'GT activity, substrate: delphinidin 3-O-(6''-O-malonyl)-beta-D-glucoside-3'-O-beta-glucoside) [Kogawa 2007]
Function in Clitoria ternatea: metabolism (the enzyme is involved in the anthocyanin biosynthetic pathway) [Noda 2017]
Source tissue in Clitoria ternatea: petal [Kogawa 2007]
Subunits in Clitoria ternatea: monomer (1 * 58000, SDS-PAGE) [Kogawa 2007]
Molecular weight in Clitoria ternatea: 48000 Da (gel filtration) [Kogawa 2007]; 50800 Da (SDS-PAGE) [Kogawa 2007]; 58000 Da (1 * 58000, SDS-PAGE) [Kogawa 2007]
pH optimum in Clitoria ternatea: 7.5-8 (pH 7.5 and pH 8.0 in potassium phosphate buffer and Tris-HCl buffer, respectively) [Kogawa 2007]
Cloning in Clitoria ternatea: Clitoria ternatea gene CtA3'5'GT encoding UDP-glucose:anthocyanin 3',5'-glucosyltransferase is introduced into Chrysanthemum by using binary vector pB249. Although transgenic plants expressing CtA3'5'GT are obtained, their flowers do not show a color change to bluish hue. Two transgenes, namely, CamF3'5'H and CtA3'5'GT, are enough to generate blue chrysanthemums: The 3',5'-diglucosylated delphinidin exhibits a blue color by intermolecular association with flavone glucosides under the weakly acidic pH conditions of general flower petals [Noda 2017]
Purification in Clitoria ternatea: from petals, which accumulate polyacylated anthocyanins and ternatins, using ammonium sulfate precipitation, DEAE Toyopearl, Reactive yellow 86, Cellufine HAP, and Mono Q chromatography, UA5'GT: 1007fold purified, UA3'GT: 346 fold purified [Kogawa 2007]
Application in Clitoria ternatea: generation of blue Chrysanthemums through genetic engineering. The blue coloration of the Chrysanthemum is accomplished by constructing functional genes producing flavonoid 3',5'-hydroxylase and anthocyanin 3',5'-O-glucosyltransferase. Accumulation of 3',5'-O-glucosylated delphinidin-based anthocyanins synthesized by the transgenes leads to the development of blue color via intermolecular copigmentation with flavone glycosides present in chrysanthemum petal [Nodaa 2019]; creation of blue flowers in ornamental plants. Introduction of the F3'5'H gene encoding flavonoid 3',5'-hydroxylase can produce delphinidin in various flowers such as roses and carnations, turning the flower color purple or violet. Blue chrysanthemum is produced by introducing the A3'5'GT gene encoding anthocyanin 3',5'-O-glucosyltransferase, in addition to F3'5'H encoding flavonoid 3',5'-hydroxylase, into the host plant. The B-ring glucosylated delphinidin-based anthocyanin that is synthesized by the two transgenes develops blue coloration by co-pigmentation with colorless flavone glycosides naturally present in the ray floret of chrysanthemum [Noda 2018]; creation of blue flowers in ornamental plants. Two transgenes, namely, CamF3'5'H and CtA3'5'GT, are enough to generate blue chrysanthemum: The 3',5'-diglucosylated delphinidin exhibits a blue color by intermolecular association with flavone glucosides under the weakly acidic pH conditions of general flower petals [Noda 2017]
Names used in Clitoria ternatea: UA3'5'GT [Kogawa 2007]; UA3'GT [Kogawa 2007]; UA5'GT [Kogawa 2007]; UDP-glucose:anthocyanin 3',5'-O-glucosyltransferase [Kogawa 2007]; CtAA3'5'GT [Nodaa 2019, Noda 2017]; UDP-glucose:anthocyanin 3',5'-glucosyltransferase [Nodaa 2019, Noda 2017]; uridine diphosphate-glucose:anthocyanin 3',5'-glucosyltransferase [Nodaa 2019, Noda 2017]; 3',5'-O-glucosyltransferase [Noda 2018]; A3'5'GT [Noda 2018]

References:
[Kogawa 2007] Kogawa, K.; Kato, N.; Kazuma, K.; Noda, N.; Suzuki, M. Purification and characterization of UDP-glucose: anthocyanin 3',5'-O-glucosyltransferase from Clitoria ternatea (2007), Planta, 226, 1501-1509.
[Nodaa 2019] Nodaa, N. Breeding of blue chrysanthemums by genetic engineering (2019), Acta Hortic., 1237, 7-12 .
[Noda 2018] Noda, N. Recent advances in the research and development of blue flowers (2018), Breed. Sci., 68, 79-87 .
[Noda 2017] Noda, N.; Yoshioka, S.; Kishimoto, S.; Nakayama, M.; Douzono, M.; Tanaka, Y.; Aida, R. Generation of blue chrysanthemums by anthocyanin B-ring hydroxylation and glucosylation and its coloration mechanism (2017), Sci. Adv., 3, e1602785 .